A glycan

[Properties]
Mass: 1269.1
Composition: (Gal)2 (Glc)3 (Kdo)2

Name of this glycan: (Gal)2 (Glc)3 (Kdo)2
KEGG glycan G12163

[Cross-references]
CCSD
GlyTouCan: G60272SV
JCGGDB: JCGG-STR015866
